Reaction: adenosine (MNXM1105760) + dGTP (MNXM344) = H(+) (MNXM1) + dGDP (MNXM436) + AMP (MNXM728294)
Mass and charge balanced.

The same reaction in each source database:
- BiGG: AMP C10H12N5O7P + DGDP C10H12N5O10P2 + H+ = Adenosine + DGTP C10H12N5O13P3
- Rhea: dGTP + adenosine = dGDP + AMP + H(+)
- ModelSEED: Adenosine + dGTP = AMP + H+ + dGDP
- VMH: Adenosine + dGTP => h + AMP + dGDP

Names: Adenosine kinase; adenosine kinase; ADNK4

Source identifiers: BiGG ADNK4, Rhea 52536, ModelSEED rxn10769, VMH ADNK4
MetaNetX MNXR190589
